Mms19: innate immunity interactions
Curated in InnateDB. Organism: Mus musculus.

Eed interacts with Mms19 (physical association). coimmunoprecipitation, stem cell, embryo, PMID 24457600; affinity chromatography technology, PMID 24457600